Curated chemical-gene interactions, Comparative Toxicogenomics Database
Organism: Rattus norvegicus

Interactions in context:
- the compound inhibits the reaction [Dihydrotestosterone promotes the reaction [Trenbolone Acetate analog results in increased expression of APP protein modified form]] (PMID 25461682)
- the compound inhibits the reaction [Dihydrotestosterone promotes the reaction [Trenbolone Acetate analog results in increased activity of CASP3 protein]] (PMID 25461682)
- the compound inhibits the reaction [Trenbolone Acetate analog inhibits the reaction [Dihydrotestosterone results in increased expression of PSEN1 protein]] (PMID 25461682)

Compound: trilostane (MeSH C009954)
